Organism: Homo sapiens

Regulation collected from pathway and interaction resources:
- BAX (Apoptosis regulator BAX) activates [this gene product] [CA1, Cui2007, Wang; PMID 11139284]
- BID (BH3-interacting domain death agonist) activates [this gene product] [CA1, Cui2007, Wang; PMID 9727492]
- Signalling regulators without a cited paper, each activates [this gene product]: ACHE, BAK1, BCL2L13, BOK, SMPD1, VDAC2 [Cui2007, Wang]
- Signalling regulators without a cited paper, each inhibits [this gene product]: BCL2, BCL2L1, HSPB1, MCL1 [Cui2007, Wang]
- AR (Androgen receptor) regulates transcription of [this gene product] [HTRIdb; PMID 20610535]
- PPARGC1A (Peroxisome proliferator-activated receptor gamma coactivator 1-alpha) induces transcription of [this gene product] [SIGNOR; PMID 23021218]
- STAT1 (Signal transducer and activator of transcription 1-alpha/beta) induces transcription of [this gene product] [ORegAnno, DoRothEA confidence D; PMID 22951020]
- YY1 (Transcriptional repressor protein YY1) induces transcription of [this gene product] [NTNU.Curated; PMID 8382696]
- Binding partners, no direction known: AR [CancerCellMap, Cui2007, HPRD, Lit-BM-17, NetPath, SPIKE, Wang; PMID 11719263, 16713569]; CDR2 [HuRI, IntAct; PMID 25416956, 31515488, 32296183]; DAB2 [Cui2007, Wang]; INPPL1 [Cui2007, Wang]; ITPR1 [Cui2007, Wang]; NCOA2 [Cui2007, Wang]; TASOR2 [HuRI, IntAct; PMID 21516116, 32296183]; TRIM23 [InnateDB, IntAct; PMID 25416956, 21516116, 31515488]

Intercellular roles and location: intracellular
NetPath pathways: Androgen receptor (AR)

Target: COX5B
Identifier: P10606
Protein name: Cytochrome c oxidase subunit 5B, mitochondrial